MNXR100191: Alpha-N-acetylglucosaminidase, lysosomal

Reaction: N-acetyl-D-glucosamine + Heparan sulfate, degradation product 15 = Heparan sulfate, degradation product 14 + H2O
Not balanced or not checked.

The same reaction in each source database:
- BiGG GLCNACASE3ly (Alpha-N-acetylglucosaminidase, lysosomal): N-Acetyl-D-glucosamine + Heparan sulfate, degradation product 15 = H2O H2O + Heparan sulfate, degradation product 14
